ANP32B (acidic (leucine-rich) nuclear phosphoprotein 32 family, member B)
Signalling relations curated in SPIKE. Organism: Homo sapiens.

Upstream: MYC activates (+) ANP32B by transcription regulation. MYC putative target genes [Zeller 2006, PMID 17093053]
Interacts with: CDH1 (Y2H) [PMID 17145710]